Oncostatin M signaling
Organism: Homo sapiens. WikiPathways WP2374.
Classified as: lung carcinoma; luminal epithelial cell of mammary gland; cortical cell of adrenal gland; osteosarcoma; osteoblast; oncostatin M signaling pathway; mammary gland epithelial cell; aortic smooth muscle cell; astrocyte

Oncostatin M (OSM) is a member of the multifunctional cytokine interleukin 6 (IL6) - type cytokine family. It is mainly produced in activated T lymphocytes, macrophages, monocytes, neutrophils, and microglial cells. OSM signaling is initiated by the interaction of the cytokine to either: the type I LIFR-gp130 receptor complex, or to the type II OSMR-gp130 receptor (O’Hara et al). The major downstream signaling pathways that are activated in OSM signaling are JAK/STAT, Ras/Raf/MAPK and PI3K pathways (Halfter, Halfter, Stross, Brantley). As the receptors lack intrinsic tyrosine kinase activity, associated JAKs (JAK1, JAK2, JAK3 and TYK2) phosphorylate OSM receptor complex and STATs (STAT1, STAT3, STAT5A, STAT5B, STAT6) (O’Hara, Fritz, Migita, Hintzen). Phosphorylated STATs form homodimeric complexes (STAT1, STAT3, STAT5B) or heterodimeric complex (STAT1-STAT3) and translocate to the nucleus. Once inside nucleus STAT proteins bind to regulatory elements in the promoter of OSM-responsive genes and regulate the gene expression (O’Hara, Halfter, Halfter, Hintzen). Alternatively, OSM induced phosphorylation of PTPN11, GRB2, SHC1, Ras/Raf molecules can bring about the activation of ERK1/2 signaling module (O’Hara). Oncostatin M -through ERK1/2 signaling module induces the phosphorylation of CEBPB, both CEBPB and EGR1 stimulates the transcription of genes involved in lipid metabolism (Zhang). Although OSM also causes induced phosphorylation in MAPK family members (MAPK8/9/14) the functional importance of this is at present not well understood (O’Hara, Li). OSM mediated signaling cascade is negatively regulated by JAK1 inhibition by SOCS3 and STAT3 inhibition by PIAS3 (Stross, Brantley, Chung). OSM also induces the activation of caspase family members (CASP3, CASP7, CASP9) through the JAK2 module and regulates apoptosis (Auernhammer, Tiffen, Chipoy). In osteosarcoma cells, OSM mediates apoptosis through a less understood STAT5B signaling module (Chipoy).

How the pathway is wired (the order is not curated; it follows the arrows of the diagram):
1. OSMR {Y861} -> SHC1 {P}
2. OSMR {Y861} -> PTK2B {P} (dashed line)
3. OSMR {Y861} -> STAT5B {Y699} (dashed line)
4. PTK2B {P} -> PXN
5. PXN -> Cytoskeleton reorganization (dashed line)
6. IL6ST {Y759} -> PTPN11 {Y580, Y542} (dashed line)
7. vesicle is linked to Ligand
8. JAK3 {Y980} -> STAT3 {S727, Y705} (dashed line)
9. JAK3 {Y980} -> PIK3R1 (dashed line)
10. JAK3 {Y980} -> STAT1 {Y701} (dashed line)
11. STAT3 {S727, Y705} -> (PRKCH {P}, PRKCE {P}, PRKCB {P}, PRKCA {P}, PRKCD {P}) (dashed line)
12. STAT3 {S727, Y705} -> STAT3 {Y705}
13. STAT3 {Y705} -> STAT3 [nucleus] (dashed line)
14. PIK3R1 -> AKT1 {T308, S473} (dashed line)
15. PIK3R1 -> (PRKCH {P}, PRKCE {P}, PRKCB {P}, PRKCA {P}, PRKCD {P}) (dashed line)
16. AKT1 {T308, S473} -> STAT3 {Y705} (dashed line)
17. AKT1 {T308, S473} -> RPS6 {S236, S235} (dashed line)
18. AKT1 {T308, S473} -> RELA (dashed line)
19. RELA -> RELA {P} [nucleus] (dashed line)
20. RELA {P} [nucleus] -> CYR61 (CCN1) RNA [nucleus]
21. STAT1 {Y701} -> STAT1 {Y701}
22. STAT1 {Y701} -> STAT3 {Y705}
23. STAT1 {Y701} -> STAT1 [nucleus] (dashed line)
24. TYK2 {Y1054, Y1055} -> IL6ST {Y782}
25. TYK2 {Y1054, Y1055} -> RAF1 {S338} (dashed line)
26. IL6ST {Y782} is linked to IL6ST {Y782}
27. IL6ST {Y782} -> JAK2 {Y1007}
28. IL6ST {Y782} -> SRC {Y419} + JAK1 {Y1022, Y1023}
29. JAK2 {Y1007} -> IL6ST {Y782}
30. JAK2 {Y1007} -> GRB2
31. JAK2 {Y1007} -> SHC1 {P}
32. JAK2 {Y1007} -> STAT3 {S727, Y705} (dashed line)
33. JAK2 {Y1007} -> CASP3 (dashed line)
34. GRB2 -> SHC1 {P}
35. GRB2 -> SOS1
36. SOS1 -> HRAS {GTP} (dashed line)
37. HRAS {GTP} -> RAF1 {S338}
38. RAF1 {S338} -> MAP2K1 {S218} (dashed line)
39. SRC {Y419} -> STAT3 {S727, Y705}
40. SOCS3 -| JAK1 {Y1022, Y1023}
41. JAK1 {Y1022, Y1023} -> IL6ST {Y782}
42. JAK1 {Y1022, Y1023} -> IRS1 {P} (dashed line)
43. JAK1 {Y1022, Y1023} -> STAT3 {S727, Y705} (dashed line)
44. JAK1 {Y1022, Y1023} -> RAF1 {S338} (dashed line)
45. JAK1 {Y1022, Y1023} -> STAT5B {Y699} (dashed line)
46. JAK1 {Y1022, Y1023} -> MAPK14 {Y180, Y182} (dashed line)
47. JAK1 {Y1022, Y1023} -> MAPK8 {T183, Y185} (dashed line)
48. IRS1 {P} -> PIK3R1
49. STAT5B -> STAT5B [nucleus] (dashed line)
50. CASP9 (CASP7) -> Apoptosis in (dashed line)
51. MAP2K2 {S222, S226} -> MAPK1 {Y185, Y187} (dashed line)
52. NFKBIA {Ub, P} -> RELA
53. MAPK3 {Y204, Y202} -> MAPK1 {Y185, Y187} [nucleus] (dashed line)
54. MAPK1 {Y185, Y187} [nucleus] drives transcription or translation of VEGFA [nucleus] (dashed line)
55. MAPK1 {Y185, Y187} [nucleus] drives transcription or translation of EGR1 RNA [nucleus] (dashed line)
56. EGR1 RNA [nucleus] -> Increase in proliferation [nucleus] (dashed line)
57. NFKB1 -> NFKB1 [nucleus] (dashed line)
58. NFKB1 [nucleus] drives transcription or translation of (MMP13 RNA, MMP3 RNA, TIMP3 RNA)
59. (MMP13 RNA, MMP3 RNA, TIMP3 RNA) -> Cartilage degradation [nucleus] (dashed line)
60. PIAS3 [nucleus] -| STAT3 [nucleus]
61. STAT5B {Y699} [nucleus] -> Sensitization of osteosarcoma cells to apoptosis [nucleus] (dashed line)
62. STAT3 {Y705} [nucleus] -> CDKN1B [nucleus] (dashed line)
63. STAT3 {Y705} [nucleus] -> RELA {P} [nucleus] (dashed line)
64. STAT3 {Y705} [nucleus] drives transcription or translation of VEGFA [nucleus]
65. STAT1 {Y701} [nucleus] drives transcription or translation of CCL2 RNA [nucleus] (this step -> (MMP13 RNA, MMP3 RNA, TIMP3 RNA) (transcription/translation))
66. STAT3 {Y705} [nucleus] -> FOS [nucleus]
67. FOS [nucleus] drives transcription or translation of CCL2 RNA [nucleus]
68. FOS [nucleus] drives transcription or translation of (MMP13 RNA, MMP3 RNA, TIMP3 RNA)
69. CDK2 [nucleus] -> Growth inhibition in MCF-7 cells [nucleus] (dashed line)
70. MAPK3 {Y204, Y202} [nucleus] -> CEBPB {P} [nucleus] (dashed line)
71. CEBPB {P} [nucleus] -> EGR1 [nucleus]
72. EGR1 [nucleus] drives transcription or translation of LDLR RNA [nucleus]
73. LDLR RNA [nucleus] -> Regulation of blood cholesterol [nucleus] (dashed line)
74. CREB1 {S133} [nucleus] drives transcription or translation of CYR61 (CCN1) RNA [nucleus]
75. JUND [nucleus] drives transcription or translation of SERPINE1 RNA [nucleus]
76. HIF1A [nucleus] -> Plaque angiogenesis and destabilization in coronary artery and aortic smooth muscle cells [nucleus] (dashed line)
77. MMP1 RNA [nucleus] -> Regulation of osteoblast differentiation and activity [nucleus] (dashed line)
78. TP53 RNA [nucleus] -> Increase in proliferation [nucleus] (dashed line)
79. Dissociation is linked to Dissociation

Also drawn, without a connecting line: CASP7; KRAS {GTP}; PRKCD {P}; PRKCA {P}; RICTOR; PRKCB {P}; MTOR; PRKCE {P}; PRKCH {P}; JUNB {P} [nucleus]; MMP3 RNA [nucleus]; MMP13 RNA [nucleus]; TIMP3 RNA [nucleus]

Members (65): JUND, KRAS, MAPK9, MAPK8, MAP2K1, LIFR, JAK2, PRKCH, PRKCE, PRKCB, PRKCA, IL6ST, MAP2K2, STAT3, STAT1, HIF1A, JAK1, VEGFA, MAPK14, JAK3, TYK2, RELA, MAPK3, SOCS3, OSMR, PTPN11, MAPK1, PIAS3, STAT5B, CASP3, OSM, SOS1, GRB2, SHC1, IRS1, SRC, RAF1, HRAS, PIK3R1, AKT1, FOS, PXN, PTK2B, CDK2, CDKN1B, CEBPB, RPS6, JUNB, PRKCD, MTOR, MMP13, TP53, RICTOR, CREB1, CCN1, EGR1, LDLR, CCL2, MMP1, MMP3, NFKB1, NFKBIA, SERPINE1, TIMP3, CASP7

Diagram labels: Legend; mRNA; Protein; Enzyme complex; Activation; Transport; Induced catalysis; Induced activation; Adrenocortical Y-1 cells Mammary epithelial cells; Nucleus; MEK dependent; In human osteoblasts and U2OS cells; In astrocytes, adipose tissues, VSMCs, and in lung carcinoma
References:
- Halfter H et al. (2000) Activation of the Jak-Stat- and MAPK-pathways by oncostatin M is not sufficient to cause growth inhibition of human glioma cells. Brain Res Mol Brain Res. PMID 11038252
- Zhang F et al. (2003) Specific interaction of Egr1 and c/EBPbeta leads to the transcriptional activation of the human low density lipoprotein receptor gene. J Biol Chem. PMID 12947119
- Brantley EC et al. (2008) Signal transducer and activator of transcription-3: a molecular hub for signaling pathways in gliomas. Mol Cancer Res. PMID 18505913
- Fritz DK et al. (2006) Oncostatin-M up-regulates VCAM-1 and synergizes with IL-4 in eotaxin expression: involvement of STAT6. J Immunol. PMID 16547273
- Chung CD et al. (1997) Specific inhibition of Stat3 signal transduction by PIAS3. Science. PMID 9388184
- Stross C et al. (2006) Oncostatin M receptor-mediated signal transduction is negatively regulated by SOCS3 through a receptor tyrosine-independent mechanism. J Biol Chem. PMID 16459330
- O'Hara KA et al. (2003) Oncostatin M: an interleukin-6-like cytokine relevant to airway remodelling and the pathogenesis of asthma. Clin Exp Allergy. PMID 12911774
- Chipoy C et al. (2007) Sensitization of osteosarcoma cells to apoptosis by oncostatin M depends on STAT5 and p53. Oncogene. PMID 17471233
- Auernhammer CJ et al. (2004) The oncostatin M receptor/gp130 ligand murine oncostatin M induces apoptosis in adrenocortical Y-1 tumor cells. J Endocrinol. PMID 15012602
- Halfter H et al. (1999) Activation of Jak-Stat and MAPK2 pathways by oncostatin M leads to growth inhibition of human glioma cells. Mol Cell Biol Res Commun. PMID 10356359
- Li WQ et al. (2001) Oncostatin M-induced matrix metalloproteinase and tissue inhibitor of metalloproteinase-3 genes expression in chondrocytes requires Janus kinase/STAT signaling pathway. J Immunol. PMID 11207308
- Hintzen C et al. (2008) Box 2 region of the oncostatin M receptor determines specificity for recruitment of Janus kinases and STAT5 activation. J Biol Chem. PMID 18430728
- Migita K et al. (2011) CP690,550 inhibits oncostatin M-induced JAK/STAT signaling pathway in rheumatoid synoviocytes. Arthritis Res Ther. PMID 21548952
- Tiffen PG et al. (2008) A dual role for oncostatin M signaling in the differentiation and death of mammary epithelial cells in vivo. Mol Endocrinol. PMID 18927239